a 7-methylmenaquinone (cpd44320) in ModelSEED biochemistry

formula C17H17O2R, charge 0; SMILES *C/C(C)=C/C=c1/c(C)c(O)c2cc(=C)ccc2c1O

Synonyms: a thermoplasmaquinone

MetaCyc 7-Methylmenaquinones

Formed in:
- 2 S-Adenosyl-L-methionine + Menaquinones + Reduced-flavodoxins <=> S-Adenosyl-homocysteine + L-Methionine + 5'-Deoxyadenosine + Oxidized-flavodoxins + a 7-methylmenaquinone (rxn58515)
Consumed in:
- 2 S-Adenosyl-L-methionine + Reduced-flavodoxins + a 7-methylmenaquinone <=> S-Adenosyl-homocysteine + L-Methionine + 5'-Deoxyadenosine + Oxidized-flavodoxins + a 7,8-dimethylmenaquinone (rxn59740)